EC 3.4.21.38: coagulation factor XIIa (BRENDA) (part 2 of 3)
Reaction: selective cleavage of Arg-/-Ile bonds in factor VII to form factor VIIa and factor XI to form factor XIa
Expression in Homo sapiens: up-regulated (transforming growth factor-beta1, TGF-beta1, a multifunctional cytokine, induces FXII expression, which is specifically repressed by the JNK inhibitor, and by JNK and Smad3 antisense oligonucleotides, but not by MEK, p38, or phosphoinositide 3-kinase blockers, overview. Treatment of human lung fibroblasts with TGF-beta1 results in a time-dependent increase in FXII production, activation of p44/42, p38, JNK, and Akt, and phosphorylation and translocation into the nucleus of Smad3. The FXII promoter contains the -299/+1 region, that is sufficient for TGF-beta1 to induce FXII expression, but the activation of FXII expression also requires Smad binding to TGF-beta1 at the a potential Smad binding element at position -272/-269 (SBE-(-272/-269)) of the TGF-beta1 promoter. JNK/Smad3 pathway plays a critical role in TGF-beta1-induced FXII expression in human lung fibroblasts) [Jablonska 2010]; up-regulated (monocyte-derived microparticles increase FXIIa activity, but to a lesser extent than platelet- and erythrocyte-derived microparticles) [Van Der Meijden 2012]
Localisation in Homo sapiens: cell surface [Barbasz 2009]; extracellular matrix (FXIIa, but not FXII, binds to the extracellular matrix) [Schousboe 2008]; extracellular [Vogler 2009, Chatterjee 2009b, Decrem 2009, Suzuki 2010]
Source tissue in Homo sapiens: blood plasma [Real 1998, Kravtsov 2009, Melo 2008, Chatterjee 2009b, Van Der Meijden 2012, Ivanov 2017a, Dementiev 2018, Ivanov 2017b]; blood (increased levels of activated coagulation factor XIIa are associated with coronary heart disease, sepsis, and diabetes) [Shan 2003]; blood [Johne 2006, Gallimore 2004, Matsubayashi 2008, Lombardi 2008, Okorie 2008, Reuner 2008, Fink 2010, Vogler 2009, Bork 2009, Decrem 2009, Suzuki 2010, Puy 2013]; umbilical vein endothelial cell (i.e. HUVEC, confluent layers) [Schousboe 2006]; blood (venous blood samples) [Poenitz 2006]; U-937 cell (FXII binds tightly to U-937 cells) [Barbasz 2009]; HUVEC cell [Schousboe 2008]; umbilical vein endothelial cell [Schousboe 2008]; commercial preparation (highly purified coagulation beta-FXIIa) [Papageorgiou 2009]; epithelial ovarian cancer cell [Wang 2010]; ES-2 cell [Wang 2010]; SKOV-3 cell [Wang 2010]; fibroblast [Jablonska 2010]; liver [Jablonska 2010]; lung [Jablonska 2010]
Post-translational modification in Homo sapiens: side-chain modification (the heavy chain contains one Asn-linked and six probable O-linked carbohydrate chains, carbohydrate attachment sites at positions 280, 286, 289, 309, 310, and 318) [McMullen 1985]; proteolytic modification (amino acid substitutions around the cleavage site might explain the difference in sensitivity to activation between the human and guinea pig molecules) [Semba 1992]; proteolytic modification (when the contact phase of coagulation or fibrinolysis is initiated, factor XII is converted to factor XIIa by cleavage of a single internal Arg-Val peptide bond. This reaction occurs in the presence of kallikrein, an ionic surface, and high molecular weight kininogen) [Que 1986]; proteolytic modification (activation of the factor XII by proteolysis takes place in the presence of negatively charged materials. It is catalyzed by plasma enzymes, such as kallikrein, factor XIa and plasmin. Plasma kallikrein is probably the major activator under physiological conditions. High molecular weight kininogen stimulates the activation severalfold) [Fujikawa 1981]; proteolytic modification (the zymogen is activated by Pseudomonas aeruginosa elastase. In this activation factor XII is cleaved in a limited fashion, liberating fragments with apparent molecular masses of 40000 Da and 30000 Da) [Yamamoto 1990]; proteolytic modification (contains a C-terminal serine protease zymogen domain, which becomes activated upon contacting a negative surface) [Shan 2003]; proteolytic modification (high molecular mass kininogen interferes with the binding of factor XII to sulfatides and its autoactivation) [Schousboe 2006]; proteolytic modification (activation of zymogen FXII,i.e. Hageman factor, to FXIIa by autoactivation) [Vogler 2009]; proteolytic modification (activation of zymogen FXII to FXIIa by autoactivation) [Chatterjee 2009a]; proteolytic modification (kallikrein mediates activation of the zymogen FXII. Although autohydrolysis of FXII by FXIIa may be a significant reaction in neat protein solutions, it is insignificant in plasma, autohydrolysis also is a negligible contributor to FXII activation in material-induced plasma coagulation) [Chatterjee 2009b]
Variants in Homo sapiens: the -13C>T gene mutation in the promoter is associated with factor XII deficiency [Lombardi 2008]; P547L (the mutation is associated with factor XII deficiency) [Lombardi 2008]; Q501T (the mutation is associated with factor XII deficiency) [Lombardi 2008]; the functional factor XII C46T gene polymorphism is associated with an increased risk for cerebral venous thrombosis [Reuner 2008]; generation of activated factor XII at the surfaces of bacterial cellulose material, synthesized by Acetobacter xylinum, compared to clinically used graft materials, i.e. expanded poly(tetrafluoroethylene) and poly(ethyleneterephtalat), measurement of biomaterial-induced coagulation by developing a automated calibrated thrombin generation method, overview [Fink 2010]; usage of measurement of prekallkrein hydrolysis to kallikrein by activated factor XII at test hydrophilic clean glass and hydrophobic silanized glass surfaces in the presence of bovine serum albumin, BSA. Activation after contact of the zymogen FXII with a test hydrophobic surface to activated FXII occurs only if putatively adsorbed FXIIa is competitively displaced by BSA, model for the sequence of events involving prekallikrein and FXII at solid procoagulant surfaces, overview [Chatterjee 2009a]; T309K (naturally occuring mutation of factor XII, isolated from hereditary angioedema patients. The mutation does not affect FXII surface activation or kallikrein-like activity, and does not lead to a gain-of-function of FXIIa, overview) [Bork 2009]; C135X (naturally occuring mutation, Korean patient 2) [Kwon 2010]; G582S (mutation of c11744G>A plus insertion mutation c1093_1094insC, pK365QfsX69, naturally occuring mutation, Korean patient 3) [Kwon 2010]; S528T/G582S (naturally occuring mutation, Korean patient 1) [Kwon 2010]; preparation of 3-aminopropyltriethoxysilane or n-octadecyltrichlorosilane particles as surfaces, i.e. procoagulants, for contact with the zymogen FXII, its kallikrein-mediated activation, and the activation of the human blood coagulation, surface cotact and assay method development and evaluation, overview [Chatterjee 2009b]; K346N (the mutation, a G to C point mutation at nucleotide 9845, causes a replacement in the catalytic domain, and congenital FXII deficiency as a rare coagulation disease and an autosomal recessive trait, designated as factor XII Ofunato. The mutant shows a lower level of accumulation in the cells and reduced secretion in culture medium.compared to the wild-type. The mutant shows unaltered FXII mRNA levels but increased degenration of the mutant mRNA in the pre-Golgi compartment of transfected CHO-K1 cells involving the proteasome, overview) [Suzuki 2010]
Variants in Homo sapiens: A324P/G531E (naturally occuring mutation, reduced activity of prekallikrein cleavage) [Iijima 2011]; R334A/R343A/R353A (the mutant lacks the Arg334, Arg343, and Arg353 cleavage sites required for conversion to the enzyme form betaFXIIa and shows proteolytic activity that is about 3000fold weaker than that of the wild type enzyme) [Ivanov 2017a]; R353A (the mutant lacks the Arg353 cleavage site required for conversion to the activated enzyme form alphaFXIIa and shows proteolytic activity that is several orders of magnitude weaker than that of the wild type enzyme) [Ivanov 2017a]; S544A (active site mutant) [Ivanov 2017a]; R334A/R344A/R353A (in the presence of polyphosphate, the mutant converts factor XII to its active form alpha-fXIIa, and also converts factor XI to its active form fXIa. The mutant does not undergo autocatalysis to alpha-fXIIa in the presence of polyphosphate, and is resistant to cleavage by alpha-kallikrein and factor XIIa) [Ivanov 2017b]; S554A (inactive) [Ivanov 2017b]
Subunits in Homo sapiens: the human enzyme is a mixture of two forms, one form is composed of two chains, x * 28000 + x * 52000, a second enzyme form, x * 10000 + x * 28000 + x * 40000 [Fujikawa 1981]; sulfatides enhance the binding of factor XII to a matrix protein expressed during growth of the endothelial cells. Binding is independent of Zn2+ and specific for alpha-XIIa with a dissociation constant of 12.8 nM [Schousboe 2006]; x * 80000, SDS-PAGE [Ivanov 2017a]; x * 80000, calculated from amino acid sequence [Ivanov 2017b, Konings 2015]
Molecular weight in Homo sapiens: 10000 Da (the human enzyme is a mixture of two forms, one form is composed of two chains, x * 28000 + x * 52000, a second enzyme form, x * 10000 + x * 28000 + x * 40000) [Fujikawa 1981]; 28000 Da (the human enzyme is a mixture of two forms, one form is composed of two chains, x * 28000 + x * 52000, a second enzyme form, x * 10000 + x * 28000 + x * 40000) [Fujikawa 1981]; 40000 Da (the human enzyme is a mixture of two forms, one form is composed of two chains, x * 28000 + x * 52000, a second enzyme form, x * 10000 + x * 28000 + x * 40000) [Fujikawa 1981]; 52000 Da (the human enzyme is a mixture of two forms, one form is composed of two chains, x * 28000 + x * 52000, a second enzyme form, x * 10000 + x * 28000 + x * 40000) [Fujikawa 1981]; plasma variations of different forms of XIIa analyzed by ELISA assays [Poenitz 2006]; 80000 Da (proenzyme FXII, SDS-PAGE) [Schousboe 2008]
Temperature optimum in Homo sapiens: temperature not specified in the publication [Vogler 2009]
Storage in Homo sapiens: -20°C, stable for at least several months [Fujikawa 1981]
Crystal structure in Homo sapiens: in complex with benzamidine or 3-((1-aminoisoquinolin-6-yl)phenyl)boronic acid, vapor diffusion method, using 0.2 M ammonium iodide, 2.2 M ammonium sulfate [Dementiev 2018]
Cloning in Homo sapiens: the cDNA of the zymogen domain of FXII is cloned into the pET-28a(+) vector and the plasmid is transformed into Escherichia coli strain BL21 (DE3) and overexpressed [Shan 2003]; FXII gene sequence determination, genotyping [Kwon 2010]; the FXII promoter contains the -299/+1 region, that is sufficient for TGF-beta1 to induce FXII expression [Jablonska 2010]; genotyping, determination and analysis of mutant K346N gene sequence, transient expression of wild-type and K346N mutant FXII in CHO-K1 cells. Quantitative RT-PCR FXII mRNA expression analysis [Suzuki 2010]
Purification in Homo sapiens: the cDNA of the zymogen domain of FXII is cloned into the pET-28a(+) vector and the plasmid is transformed into Escherichia coli strain BL21 (DE3) and overexpressed. The multi-disulfide, recombinant zymogen domain His(6)-beta-FXII is expressed as an inclusion body and purified by Ni2+-charged resin [Shan 2003]
Application in Homo sapiens: medicine (impaired factor XIIa-dependent activation of fibrinolysis as a key mechanism related to late-pregnancy complications in patients with the antiphospholipid syndrome) [Carmona 2006]; medicine (plasma level of factor XIIa is related to plasma levels of cholesterol and triglycerides. No association of plasma level of factor XIIa with risk of coronary events) [Lowe 2004]; medicine (limited activation of factor XIIa is sufficient to promote plasma kallikrein activation, resulting in the conversion of high-molecular-weight kininogen and in bradykinin generation. Presence of platelets significantly promotes factor XIIa-initiated bradykinin formation and critically promotes factor XIIa-driven thrombin and fibrin formation) [Johne 2006]; medicine (activation of factor XIIa increase thrombin generation, which promotes thrombin-activated fibrinolysis inhibitor TAFIa-mediated attenuation of fibrinolysis) [Latacha 2004]; medicine (factor XII levels are lower and high molecular weight kininogen levels and the prevalence of factor XII, prekallikrein and high molecular weight kininogen deficiency higher in a population of patients with a history of venous thrombosis than in a population of healthy blood donors) [Gallimore 2004]; medicine (plasma variations of different types of XIIa following thrombolytic treatment analyzed) [Poenitz 2006]; medicine (decreased FXII activity may causally relate to reproductive failure) [Matsubayashi 2008]; drug development (a contact phase inhibitor of FXIIa is an effective and safe antithrombotic agent in vivo) [Decrem 2009]
Names used in Homo sapiens: FXII [Loiseau 1996, Shan 2003, Kravtsov 2009, Matsubayashi 2008, Barbasz 2009, Lombardi 2008, Stoll 2008, Schmaier 2008, Reuner 2008, Kwon 2010, Wang 2010, Jablonska 2010, Chatterjee 2009b, Suzuki 2010, Puy 2013]; coagulation factor XIIa [Poenitz 2006]; factor XII [Kravtsov 2009, Matsubayashi 2008, Barbasz 2009, Lombardi 2008, Schousboe 2008, Schmaier 2008, Davis 2008, Reuner 2008, Melo 2008, Bork 2009, Puy 2013]; FXIIa (activated factor XII) [Kravtsov 2009, Barbasz 2009, Schousboe 2008, Schmaier 2008]; Hageman factor [Stoll 2008, Schmaier 2008, Dementiev 2018, Wujak 2015, Hess 2017]; FXII (FXII is a zymogen of the proteolytically active FXIIa that plays a role in thrombus stabilization by enhancing clot formation and in inflammation by enhancing bradykinin formation) [Schousboe 2008]; alpha-FXIIa [Schmaier 2008, Ivanov 2017b, Konings 2015]; beta-FXIIa (alpha-FXIIa when cleaved by plasma kallikrein forms Factor beta-XIIa) [Schmaier 2008]; factor XIIa [Fink 2010, Vogler 2009, Bäck 2010, MacQuarrie 2011, Kuijpers 2014, Van Der Meijden 2012, Wujak 2015, Hess 2017]; FXIIa [Vogler 2009, Chatterjee 2009a, Decrem 2009, Kuijpers 2014, Van Der Meijden 2012, Sylman 2017, Dementiev 2018, Wujak 2015, Hess 2017]; activated factor XII [Chatterjee 2009a, Ivanov 2017b]; coagulation factor XII [Bork 2009, Kwon 2010, Wang 2010, Jablonska 2010, Chatterjee 2009b]; F12 [Bork 2009]; beta-FXIIa [Papageorgiou 2009, Dementiev 2018]; coagulation beta-factor XIIa [Papageorgiou 2009]; blood coagulation factor XII [Suzuki 2010]; factor XII Osaka (abnormal factor XII with partially defective prekallikrein cleavage activity) [Iijima 2011]; alphaFXIIa [Ivanov 2017a]; single-chain FXII [Ivanov 2017a]; beta-factor XIIa [Dementiev 2018]; FXII (zymogen) [Wujak 2015]; activated coagulation factor XII [Konings 2015]

Protein in Mus musculus: studied in [Kleinschnitz 2006, Stoll 2008, Kleinschnitz 2008, Decrem 2009, Pham 2010, Cheng 2010, Kuijpers 2014, Didiasova 2018, Stroo 2017]; C57BL/6 mice [Kraft 2010]; F12 (P00748) [Pham 2011]
Natural substrates and products in Mus musculus: enzyme contributes to pathologic clotting through the intrinsic pathway [Kleinschnitz 2006]; FXII plays a functional role in thrombus formation and stabilization during stroke, FXII is an essential component of pathologic thrombus formation but not of physiologic hemostasis [Stoll 2008]; prekallikrein + H2O -> kallikrein + kallikrein prepeptide [Decrem 2009]; factor XI + H2O -> factor XIa + ? [Pham 2011, Didiasova 2018, Stroo 2017]; prekallikrein + H2O -> kallikrein + ? [Didiasova 2018]
Substrates and products in Mus musculus: factor XI + H2O -> factor XIa + ? [Stoll 2008, Cheng 2010]; prekallikrein + H2O -> kallikrein + kallikrein prepeptide (cleavage of a single peptide bond) [Decrem 2009]
Activators (+) in Mus musculus: extracellular RNA, but not DNA, augments (auto)activation of FXII and thereby acts as a potent trigger of coagulation in vivo [Stoll 2008]
Inhibitors (-) in Mus musculus: PCK (factor XIIa inhibitor, protects mice from ischemic brain injury) [Kleinschnitz 2006]; D-Pro-Phe-Arg-chloromethyl ketone [Stoll 2008]; Ir-CPI (the recombinant Ixodes ricinus contact phase inhibitor, a Kunitz-type protein expressed by the salivary glands of the tick Ixodes ricinus, Ir-CPI inhibits the activation of contact system factors, and it prolongs the activated partial thromboplastin time in vitro. Effects of Ir-CPI in vivo are determined using both venous and arterial thrombosis models, overview. the effective antithrombotic dose of Ir-CPI did not promote bleeding or impair blood coagulation parameters) [Decrem 2009]; rHA-infestin-4 (serine protease inhibitor isolated from Triatoma infestans) [Pham 2011]; alpha-1-antitrypsin [Didiasova 2018]; alpha-2-Antiplasmin [Didiasova 2018]; alpha-2-Macroglobulin [Didiasova 2018]; antithrombin III [Didiasova 2018]; C1 esterase inhibitor (main physiological inhibitor) [Didiasova 2018]; plasminogen activator inhibitor-1 [Didiasova 2018]
Function in Mus musculus: malfunction (FXIIa is involved in enhanced ischemic stroke risk after induction of cerebral ischemia by either transient or permanent occlusion of the middle cerebral artery, MCAO, overview) [Pham 2010]; physiological function (factor XIIa mediated activation of factor XI contributes to thrombus formation) [Cheng 2010]; malfunction (hereditary factor XII deficiency does not induce any bleeding phenotype. FXII deficiency prevents pathological thrombus formation, but does not affect regular hemostasis) [Pham 2011]; physiological function (activated by contact with negatively charged surfaces, involved in clot formation) [Pham 2011]; physiological function (blood coagulation factor XII initiates the intrinsic pathway of coagulation which, together with the extrinsic pathway, culminates in the formation of fibrin) [Pham 2011]; malfunction (genetic deficiency in FXII reduces ex vivo whole-blood thrombus and fibrin formation on immobilized plaque homogenates) [Kuijpers 2014]; physiological function (factor XII regulates the pathological process of thrombus formation on ruptured plaques. Factor XIIa bound to thrombi ensures thrombus stability) [Kuijpers 2014]; malfunction (genetic ablation of the enzyme protects against neuroinflammation, reduces the formation of atherosclerotic lesions in Apoe-deficient mice, improves wound healing, and inhibits postnatal angiogenesis) [Didiasova 2018]; physiological function (the enzyme initiates the intrinsic blood coagulation pathway via activation of factor XI, activates the kallikrein-kinin system leading to the release of bradykinin from high molecular weight kininogen, initiates fibrinolysis via proteinase K-mediated urokinase activation. The enzyme induces the expression of inflammatory mediators, promotes cell proliferation, and enhances the migration of neutrophils and lung fibroblasts) [Didiasova 2018]; malfunction (enzyme deficiency improves survival and reduces bacterial outgrowth following infection with Klebsiella pneumoniae but has no effect on phagocytosis of bacteria) [Stroo 2017]
Localisation in Mus musculus: extracellular [Decrem 2009]
Source tissue in Mus musculus: blood [Kleinschnitz 2008, Decrem 2009, Pham 2011]; blood plasma [Didiasova 2018]; liver (the proenzyme is mainly produced in the liver) [Didiasova 2018]
Variants in Mus musculus: enzyme deletion mutant, protects mice from ischemic brain injury [Kleinschnitz 2006]; blood coagulation factor FXII-deficient mice are protected from pathological thrombus formation during cerebral ischemia without bearing an increased bleeding tendency [Kraft 2010]; intrinsic coagulation factor XII deficient FXII-/- mice are protected from ischemic stroke, induced by either transient or permanent occlusion of the middle cerebral artery. Investigated of the early ischemic period in vivo by multimodal magnetic resonance imaging at 17.6 Tesla for mechanism analysis [Pham 2010]
Subunits in Mus musculus: heterodimer (1 * 50000 + 1 * 28000, calculated from amino acid sequence) [Didiasova 2018]
Application in Mus musculus: medicine (after transient middle cerebral artery occlusion, the volume of infarcted brain in enzyme-deficient or enzyme-inhibitor treated mice is substantially less than in control, without an increase in infarct-associated hemorrhage) [Kleinschnitz 2006]; drug development (a contact phase inhibitor of FXIIa is an effective and safe antithrombotic agent in vivo) [Decrem 2009]
Names used in Mus musculus: FXII [Stoll 2008, Kleinschnitz 2008, Pham 2011]; Hageman factor [Stoll 2008]; coagulation factor XII [Kleinschnitz 2008]; FXIIa [Kraft 2010, Decrem 2009, Pham 2010, Kuijpers 2014, Didiasova 2018, Stroo 2017]; factor XIIa [Cheng 2010, Kuijpers 2014, Didiasova 2018]; blood coagulation factor XII [Pham 2011]; blood coagulation factor XII (serine protease) [Pham 2011]; alphaFXIIa [Didiasova 2018]; factor XII [Stroo 2017]

References:
[McMullen 1985] McMullen, B.A.; Fujikawa, K. Amino acid sequence of the heavy chain of human alpha-factor XIIa (activated Hageman factor) (1985), J. Biol. Chem., 260, 5328-5341.
[Semba 1992] Semba, U.; Yamamoto, T.; Kunisada, T.; Shibuya, Y.; Tanase, S.; Kambara, T.; Okabe, H. Primary structure of guinea-pig Hageman factor: sequence around the cleavage site differs from the human molecule (1992), Biochim. Biophys. Acta, 1159, 113-121.
[Que 1986] Que, B.G.; Davie, E.W. Characterization of a cDNA coding for human factor XII (Hageman Factor) (1986), Biochemistry, 25, 1525-1528.
[Loiseau 1996] Loiseau, C.; Randriamahazaka, H.N.; Nigretto, J.M. Explicit constants for the dextran-sulfate-mediated activation and autoactivation of purified human factor XII (Hageman factor) (1996), Eur. J. Biochem., 239, 692-701.
[Real 1998] Real, K.J.; Masterson, B.F. Availability in pooled normal blood plasma of activated Hageman factor and kallikrein for contact induced coagulation (1998), Biochem. Soc. Trans., 26, S274.
[Fujikawa 1981] Fujikawa, K.; Davie, E.W. Human factor XII (Hageman factor) (1981), Methods Enzymol., 80, 198-211.
[Yamamoto 1990] Yamamoto, T.; Shibuya, Y.; Nishino, N.; Okabe, H.; Kambara, T. Activation of human Hageman factor by Pseudomonas aeruginosa elastase in the presence or absence of negatively charged substance in vitro (1990), Biochim. Biophys. Acta, 1038, 231-239.
[Shan 2003] Shan, J.; Baguinon, M.; Zheng, L.; Krishnamoorthi, R. Expression, refolding, and activation of the catalytic domain of human blood coagulation factor XII (2003), Protein Expr. Purif., 27, 143-149.
[Carmona 2006] Carmona, F.; Lazaro, I.; Reverter, J.C.; Tassies, D.; Font, J.; Cervera, R.; Balasch, J. Impaired factor XIIa-dependent activation of fibrinolysis in treated antiphospholipid syndrome gestations developing late-pregnancy complications (2006), Am. J. Obstet. Gynecol., 194, 457-465.
[Lowe 2004] Lowe, G.D.; Rumley, A.; McMahon, A.D.; Ford, I.; OReilly, D.S.; Packard, C.J.; Packard, C.J. Interleukin-6, fibrin D-dimer, and coagulation factors VII and XIIa in prediction of coronary heart disease (2004), Arterioscler. Thromb. Vasc. Biol., 24, 1529-1534.
[Johne 2006] Johne, J.; Blume, C.; Benz, P.M.; Pozgajova, M.; Ullrich, M.; Schuh, K.; Nieswandt, B.; Walter, U.; Renne, T. Platelets promote coagulation factor XII-mediated proteolytic cascade systems in plasma (2006), Biol. Chem., 387, 173-178.
[Kleinschnitz 2006] Kleinschnitz, C.; Stoll, G.; Bendszus, M.; Schuh, K.; Pauer, H.U.; Burfeind, P.; Renne, C.; Gailani, D.; Nieswandt, B.; Renne, T. Targeting coagulation factor XII provides protection from pathological thrombosis in cerebral ischemia without interfering with hemostasis (2006), J. Exp. Med., 203, 513-518.
[Latacha 2004] Latacha, M.P.; Schaiff, W.T.; Eisenberg, P.R.; Abendschein, D.R. Factor XII-dependent increases in thrombin activity induce carboxypeptidase-mediated attenuation of pharmacological fibrinolysis (2004), J. Thromb. Haemost., 2, 128-134.
[Schousboe 2006] Schousboe, I. Endothelial cells express a matrix protein which binds activated factor XII in a zinc-independent manner (2006), Thromb. Haemost., 95, 312-319.
[Gallimore 2004] Gallimore, M.J.; Harris, S.L.; Jones, D.W.; Winter, M. Plasma levels of factor XII, prekallikrein and high molecular weight kininogen in normal blood donors and patients having suffered venous thrombosis (2004), Thromb. Res., 114, 91-96.
[Poenitz 2006] Poenitz, V.; Pritchard, D.; Grundt, H.; Nilsen, D.W. Specific types of activated Factor XII increase following thrombolytic therapy with tenecteplase (2006), J. Thromb. Thrombolysis, 22, 199-203.
[Kravtsov 2009] Kravtsov, D.V.; Matafonov, A.; Tucker, E.I.; Sun, M.F.; Walsh, P.N.; Gruber, A.; Gailani, D. Factor XI contributes to thrombin generation in the absence of factor XII (2009), Blood, 114, 452-458.
[Matsubayashi 2008] Matsubayashi, H.; Sugi, T.; Suzuki, T.; Uchida, N.; Atsumi, H.; Izumi, S.; Mikami, M. Decreased factor XII activity is associated with recurrent IVF-ET failure (2008), Am. J. Reprod. Immunol., 59, 316-322.
[Barbasz 2009] Barbasz, A.; Kozik, A. The assembly and activation of kinin-forming systems on the surface of human U-937 macrophage-like cells (2009), Biol. Chem., 390, 269-275.
[Lombardi 2008] Lombardi, A.M.; Bortoletto, E.; Scarparo, P.; Scapin, M.; Santarossa, L.; Girolami, A. Genetic study in patients with factor XII deficiency: a report of three new mutations exon 13 (Q501STOP), exon 14 (P547L) and -13C>T promoter region in three compound heterozygotes (2008), Blood Coagul. Fibrinolysis, 19, 639-643.
[Okorie 2008] Okorie, U.M.; Denney, W.S.; Chatterjee, M.S.; Neeves, K.B.; Diamond, S.L. Determination of surface tissue factor thresholds that trigger coagulation at venous and arterial shear rates: amplification of 100 fM circulating tissue factor requires flow (2008), Blood, 111, 3507-3513.
[Stoll 2008] Stoll, G.; Kleinschnitz, C.; Nieswandt, B. Molecular mechanisms of thrombus formation in ischemic stroke: novel insights and targets for treatment (2008), Blood, 112, 3555-3562.
[Schousboe 2008] Schousboe, I.; Nystrom, B.T.; Hansen, G.H. Differential binding of factor XII and activated factor XII to soluble and immobilized fibronectin--localization of the Hep-1/Fib-1 binding site for activated factor XII (2008), FEBS J., 275, 5161-5172.
[Schmaier 2008] Schmaier, A.H. The elusive physiologic role of Factor XII (2008), J. Clin. Invest., 118, 3006-3009.
[Davis 2008] Davis, A.E.; Mejia, P.; Lu, F. Biological activities of C1 inhibitor (2008), Mol. Immunol., 45, 4057-4063.
[Reuner 2008] Reuner, K.H.; Jenetzky, E.; Aleu, A.; Litfin, F.; Mellado, P.; Kloss, M.; Juettler, E.; Grau, A.J.; Rickmann, H.; Patscheke, H.; Lichy, C. Factor XII C46T gene polymorphism and the risk of cerebral venous thrombosis (2008), Neurology, 70, 129-132.
[Kleinschnitz 2008] Kleinschnitz, C.; Braeuninger, S.; Pham, M.; Austinat, M.; Noelte, I.; Renne, T.; Nieswandt, B.; Bendszus, M.; Stoll, G. Blocking of platelets or intrinsic coagulation pathway-driven thrombosis does not prevent cerebral infarctions induced by photothrombosis (2008), Stroke, 39, 1262-1268.
[Melo 2008] Melo, F.R.; Mourao, P.A. An algal sulfated galactan has an unusual dual effect on venous thrombosis due to activation of factor XII and inhibition of the coagulation proteases (2008), Thromb. Haemost., 99, 531-538.
[Fink 2010] Fink, H.; Faxaelv, L.; Molnar, G.F.; Drotz, K.; Risberg, B.; Lindahl, T.L.; Sellborn, A. Real-time measurements of coagulation on bacterial cellulose and conventional vascular graft materials (2010), Acta Biomater., 6, 1125-1130.
[Vogler 2009] Vogler, E.A.; Siedlecki, C.A. Contact activation of blood-plasma coagulation (2009), Biomaterials, 30, 1857-1869.
[Chatterjee 2009a] Chatterjee, K.; Thornton, J.L.; Bauer, J.W.; Vogler, E.A.; Siedlecki, C.A. Moderation of prekallkrein-factor XII interactions in surface activation of coagulation by protein-adsorption competition (2009), Biomaterials, 30, 4915-4920.
[Bork 2009] Bork, K.; Kleist, R.; Hardt, J.; Witzke, G. Kallikrein-kinin system and fibrinolysis in hereditary angioedema due to factor XII gene mutation Thr309Lys (2009), Blood Coagul. Fibrinolysis, 20, 325-332.
[Kwon 2010] Kwon, M.J.; Kim, H.J.; Lee, K.O.; Jung, C.W.; Kim, S.H. Molecular genetic analysis of Korean patients with coagulation factor XII deficiency (2010), Blood Coagul. Fibrinolysis, 21, 308-312.
[Papageorgiou 2009] Papageorgiou, P.C.; Simos, D.; Boomsma, F.; Rojkjaer, R.; Osmond, D.H. Angiotensin converting enzyme-regulated, noncholinergic sympathoadrenal catecholamine release mediates the cardiovascular actions of human new pressor protein related to coagulation beta-factor XIIa (2009), Can. J. Cardiol., 25, e100-e108.
[Kraft 2010] Kraft, P.; Schwarz, T.; Pochet, L.; Stoll, G.; Kleinschnitz, C. COU254, a specific 3-carboxamide-coumarin inhibitor of coagulation factor XII, does not protect mice from acute ischemic stroke (2010), Exp. Transl. Stroke Med., 2, 5.
[Wang 2010] Wang, R.; Zhang, T.; Ma, Z.; Wang, Y.; Cheng, Z.; Xu, H.; Li, W.; Wang, X. The interaction of coagulation factor XII and monocyte/macrophages mediating peritoneal metastasis of epithelial ovarian cancer (2010), Gynecol. Oncol., 117, 460-466.
[Jablonska 2010] Jablonska, E.; Markart, P.; Zakrzewicz, D.; Preissner, K.T.; Wygrecka, M. Transforming growth factor-beta1 induces expression of human coagulation factor XII via Smad3 and JNK signaling pathways in human lung fibroblasts (2010), J. Biol. Chem., 285, 11638-11651.
[Chatterjee 2009b] Chatterjee, K.; Guo, Z.; Vogler, E.; Siedlecki, C. Contributions of contact activation pathways of coagulation factor XII in plasma (2009), J. Biomed. Mater. Res. A, 90, 27-34.
[Decrem 2009] Decrem, Y.; Rath, G.; Blasioli, V.; Cauchie, P.; Robert, S.; Beaufays, J.; Frere, J.M.; Feron, O.; Dogne, J.M.; Dessy, C.; Vanhamme, L.; Godfroid, E. Ir-CPI, a coagulation contact phase inhibitor from the tick Ixodes ricinus, inhibits thrombus formation without impairing hemostasis (2009), J. Exp. Med., 206, 2381-2395.
[Pham 2010] Pham, M.; Kleinschnitz, C.; Helluy, X.; Bartsch, A.J.; Austinat, M.; Behr, V.C.; Renne, T.; Nieswandt, B.; Stoll, G.; Bendszus, M. Enhanced cortical reperfusion protects coagulation factor XII-deficient mice from ischemic stroke as revealed by high-field MRI (2010), Neuroimage, 49, 2907-2914.
[Suzuki 2010] Suzuki, K.; Murai, K.; Suwabe, A.; Ishida, Y. Factor XII Ofunato: Lys346Asn mutation associated with blood coagulation factor XII deficiency causes impaired secretion through a proteasome-mediated degradation (2010), Thromb. Res., 125, 438-443.
[Bäck 2010] Bäck, J.; Sanchez, J.; Elgue, G.; Ekdahl, K.; Nilsson, B. Activated human platelets induce factor XIIa-mediated contact activation (2010), Biochem. Biophys. Res. Commun., 391, 11-17.
[Cheng 2010] Cheng, Q.; Tucker, E.; Pine, M.; Sisler, I.; Matafonov, A.; Sun, M.; White-Adams, T.; Smith, S.; Hanson, S.; McCarty, O.; Renne, T.; Gruber, A.; Gailani, D. A role for factor XIIa-mediated factor XI activation in thrombus formation in vivo (2010), Blood, 116, 3981-3989.
[MacQuarrie 2011] MacQuarrie, J.L.; Stafford, A.R.; Yau, J.W.; Leslie, B.A.; Vu, T.T.; Fredenburgh, J.C.; Weitz, J.I. Histidine-rich glycoprotein binds factor XIIa with high affinity and inhibits contact-initiated coagulation (2011), Blood, 117, 4134-4141.
[Pham 2011] Pham, M.; Stoll, G.; Nieswandt, B.; Bendszus, M.; Kleinschnitz, C. Blood coagulation factor XII-a neglected player in stroke pathophysiology (2011), J. Mol. Med., 90, 119-126.
[Iijima 2011] Iijima, K.; Arakawa, Y.; Sugahara, Y.; Matsushita, M.; Moriguchi, Y.; Shimohiro, H.; Nakagawa, M. Factor XII Osaka: Abnormal factor XII with partially defective prekallikrein cleavage activity (2011), Thromb. Haemost., 105, 473-478.
[Kuijpers 2014] Kuijpers, M.J.; van der Meijden, P.E.; Feijge, M.A.; Mattheij, N.J.; May, F.; Govers-Riemslag, J.; Meijers, J.C.; Heemskerk, J.W.; Renne, T.; Cosemans, J.M. Factor XII regulates the pathological process of thrombus formation on ruptured plaques (2014), Arterioscler. Thromb. Vasc. Biol., 34, 1674-1680.
[Van Der Meijden 2012] Van Der Meijden, P.E.; Van Schilfgaarde, M.; Van Oerle, R.; Renne, T.; ten Cate, H.; Spronk, H.M. Platelet- and erythrocyte-derived microparticles trigger thrombin generation via factor XIIa (2012), J. Thromb. Haemost., 10, 1355-1362.
[Puy 2013] Puy, C.; Tucker, E.I.; Wong, Z.C.; Gailani, D.; Smith, S.A.; Choi, S.H.; Morrissey, J.H.; Gruber, A.; McCarty, O.J. Factor XII promotes blood coagulation independent of factor XI in the presence of long-chain polyphosphates (2013), J. Thromb. Haemost., 11, 1341-1352.
[Sylman 2017] Sylman, J.; Daalkhaijav, U.; Zhang, Y.; Gray, E.; Farhang, P.; Chu, T.; Zilberman-Rudenko, J.; Puy, C.; Tucker, E.; Smith, S.; Morrissey, J.; Walker, T.; Nan, X.; Gruber, A.; McCarty, O. Differential roles for the coagulation factors XI and XII in regulating the physical biology of fibrin (2017), Ann. Biomed. Eng., 45, 1328-1340 .
[Ivanov 2017a] Ivanov, I.; Matafonov, A.; Sun, M.F.; Cheng, Q.; Dickeson, S.K.; Verhamme, I.M.; Emsley, J.; Gailani, D. Proteolytic properties of single-chain factor XII a mechanism for triggering contact activation (2017), Blood, 129, 1527-1537 .
[Dementiev 2018] Dementiev, A.; Silva, A.; Yee, C.; Li, Z.; Flavin, M.T.; Sham, H.; Partridge, J.R. Structures of human plasma beta-factor XIIa cocrystallized with potent inhibitors (2018), Blood Adv., 2, 549-558 .
[Didiasova 2018] Didiasova, M.; Wujak, L.; Schaefer, L.; Wygrecka, M. Factor XII in coagulation, inflammation and beyond (2018), Cell. Signal., 51, 257-265 .
[Ivanov 2017b] Ivanov, I.; Matafonov, A.; Gailani, D. Single-chain factor XII a new form of activated factor XII (2017), Curr. Opin. Hematol., 24, 411-418 .
[Wujak 2015] Wujak, L.; Didiasova, M.; Zakrzewicz, D.; Frey, H.; Schaefer, L.; Wygrecka, M. Heparan sulfate proteoglycans mediate factor XIIa binding to the cell surface (2015), J. Biol. Chem., 290, 7027-7039 .
[Stroo 2017] Stroo, I.; Zeerleder, S.; Ding, C.; Luken, B.M.; Roelofs, J.J.T.H.; de Boer, O.J.; Meijers, J.C.M.; Castellino, F.J.; van t Veer, C.; van der Poll, T. Coagulation factor XI improves host defence during murine pneumonia-derived sepsis independent of factor XII activation (2017), Thromb. Haemost., 117, 1601-1614 .
[Hess 2017] Hess, R.; Wujak, L.; Hesse, C.; Sewald, K.; Jonigk, D.; Warnecke, G.; Fieguth, H.G.; de Maat, S.; Maas, C.; Bonella, F.; Preissner, K.T.; Weiss, B.; Schaefer, L.; Kuebler, W.M.; Markart, P.; Wygrecka, M. Coagulation factor XII regulates inflammatory responses in human lungs (2017), Thromb. Haemost., 117, 1896-1907 .
[Konings 2015] Konings, J.; Hoving, L.R.; Ariens, R.S.; Hethershaw, E.L.; Ninivaggi, M.; Hardy, L.J.; de Laat, B.; Ten Cate, H.; Philippou, H.; Govers-Riemslag, J.W. The role of activated coagulation factor XII in overall clot stability and fibrinolysis (2015), Thromb. Res., 136, 474-480 .